Pathway: L-proline biosynthesis
Organism: Psychrobacter cryohalolentis (strain ATCC BAA-1226 / DSM 17306 / VKM B-2378 / K5)

Class: Amino-acid biosynthesis

Sub-pathway: L-glutamate 5-semialdehyde from L-glutamate
Step 1 of 2: Glutamate 5-kinase, gene proB (Pcryo_1682), UniProt Q1QA44, EC 2.7.2.11
  L-glutamate + ATP = L-glutamyl 5-phosphate + ADP [RHEA:14877]
  Location: Cytoplasm
  Evidence for the pathway: by sequence model
Step 2 of 2: Gamma-glutamyl phosphate reductase, gene proA (Pcryo_0322), UniProt Q1QDZ7, EC 1.2.1.41
  L-glutamate 5-semialdehyde + phosphate + NADP(+) = L-glutamyl 5-phosphate + NADPH + H(+) [RHEA:19541]
  Location: Cytoplasm
  Evidence for the pathway: by sequence model
